MNXR154403: R 3 Hydroxyacid Acyl CoA Synthetase Phenyl C90

Reaction: 3 Hydroxy 9 phenylnonanoic acid (MNXM1092459) + ATP (MNXM3) + CoA (MNXM727276) = 3 Hydroxyphenylnonanoyl CoA (MNXM1092460) + diphosphate (MNXM11) + AMP (MNXM728294)
Not balanced or not checked.
Compounds:
- 3 Hydroxy 9 phenylnonanoic acid (MNXM1092459; biggM:R_3hpnona)
- ATP (MNXM3; chebi:30616), C10H12N5O13P3, charge -4, SMILES NC1=NC=NC2=C1N=CN2[C@@H]1O[C@H](COP(=O)([O-])OP(=O)([O-])OP(=O)([O-])[O-])[C@@H](O)[C@H]1O
- CoA (MNXM727276; chebi:57287), C21H32N7O16P3S, charge -4, SMILES CC(C)(COP(=O)([O-])OP(=O)([O-])OC[C@H]1O[C@@H](N2C=NC3=C2N=CN=C3N)[C@H](O)[C@@H]1OP(=O)([O-])[O-])[C@@H](O)C(=O)NCCC(=O)NCCS
- 3 Hydroxyphenylnonanoyl CoA (MNXM1092460; biggM:R_3hpnonacoa)
- diphosphate (MNXM11; chebi:33019), HO7P2, charge -3, SMILES [H]OP(=O)([O-])OP(=O)([O-])[O-]
- AMP (MNXM728294; chebi:456215), C10H12N5O7P, charge -2, SMILES NC1=NC=NC2=C1N=CN2[C@@H]1O[C@H](COP(=O)([O-])[O-])[C@@H](O)[C@H]1O

The same reaction in each source database:
- BiGG ACSPHACP90 (R 3 Hydroxyacid Acyl CoA Synthetase Phenyl C90): AMP C10H12N5O7P + Diphosphate + 3 Hydroxyphenylnonanoyl CoA = ATP C10H12N5O13P3 + Coenzyme A + 3 Hydroxy 9 phenylnonanoic acid
